MNXR130459: glucuronosyltransferase

Reaction: UDP + 11alpha-Hydroxyprogesterone glucuronide = UDP-alpha-D-glucuronate + 11alpha-hydroxyprogesterone
Not balanced or not checked.
EC numbers: 2.4.1.17 (glucuronosyltransferase)

The same reaction in each source database:
- SABIO-RK 11379: UDPglucuronate + 11alpha-Hydroxyprogesterone = UDP + 11alpha-Hydroxyprogesterone glucuronide
